perfluorobutyric acid
Bos taurus, Comparative Toxicogenomics Database, MeSH C033094

Perfluorobutyric acid binds to protein:
- ALB (PMID 38518100)
